Relations of Homo sapiens HCK in Comparative Toxicogenomics Database, through Pathway Commons
Pathway Commons computed the links between genes from records about chemicals. Many just mean that two genes share a chemical or a treatment in the cited papers.

HCK has its expression controlled by NOG [PMID 27188386].
HCK has its state changed by CXCL8 [PMID 25435355, 28238931]; HSPA1A [PMID 25435355, 31730894].
HCK is affected by 17beta-estradiol [PMID 31614463]; 5-aza-2'-deoxycytidine [PMID 17344919]; Aflatoxin B2 alpha [PMID 30157460]; Dasatinib [PMID 18180381]; N(alpha)-methyl-L-tryptophan [PMID 31054353]; N-formyl-L-methionyl-L-leucyl-L-phenylalanine [PMID 25980585]; N-methyl-4-phenylpyridinium [PMID 24810058]; Resveratrol [PMID 15280659]; S-(1,2-dichlorovinyl)-L-cysteine [PMID 35811015]; acetylsalicylic acid [PMID 15928584]; all-trans-retinoic acid [PMID 15498508, 16054129, 33167477]; arsenite(3-) [PMID 23974009]; bathocuproine disulfonic acid [PMID 15477007]; benzo[a]pyrene [PMID 25435355, 27901495]; bisphenol A [PMID 36232920]; cadmium atom [PMID 24376830]; cadmium dichloride [PMID 12634122]; calcitriol [PMID 26485663]; cisplatin [PMID 27594783]; clothianidin [PMID 31626844]; cobalt dichloride [PMID 23052192]; curcumin [PMID 33617879]; deoxynivalenol [PMID 20181660]; dichromium trioxide [PMID 12634122]; dorsomorphin [PMID 27188386].
HCK is affected by entinostat [PMID 26272509, 27188386]; ethylparaben [PMID 37690743]; ionomycin [PMID 15477007]; lead diacetate [PMID 12634122]; lipopolysaccharide [PMID 27339419, 35811015]; mercury dichloride [PMID 10092522, 14551197]; nickel atom [PMID 23195993, 25583101]; panobinostat [PMID 27188386]; phorbol 13-acetate 12-myristate [PMID 15477007]; ponatinib [PMID 19878872]; pyrrolidine dithiocarbamate [PMID 15477007]; rotenone [PMID 29955902]; sodium arsenite [PMID 12634122, 33939924]; sulforaphane [PMID 26833863]; tamibarotene [PMID 15498508]; testosterone enanthate [PMID 17440010]; trichostatin A [PMID 24935251]; triphenyltin analog [PMID 12788061]; valproic acid [PMID 23179753, 24383497, 25979313, 26272509, 27188386, 28001369].
HCK is in a complex with CAPRIN1.